Benedict2011 - Genome-scale metoblic network of Methanosarcina acetivorans (iMB745) (BioModels BIOMD0000001097): Reactions with no subsystem (part 1 of 3)
Organism: Methanosarcina acetivorans
663 reactions and 578 genes.

1. 2H3MOAOX
   23dhmb + nadp <=> 2h3moa + h + nadph  (cytoplasm)
   Genes: MA3790

2. 2MBCOAS
   2mbr + atp + coa => 2mbcoa + amp + ppi  (cytoplasm)
   Genes: MA2912

3. N-Acetylneuraminate pyruvate-lyase, EC 2.5.1.56
   acnam + pi <=> acmana + h2o + pep  (cytoplasm)
   Genes: MA3767

4. Enolase, EC 4.2.1.11
   2pg <=> h2o + pep  (cytoplasm)
   Genes: MA1672

5. MFRS1
   dhap + h2o + pep => mfrbi1  (cytoplasm)

6. MFRS2
   mfrbi1 => mfrbi2 + pi  (cytoplasm)

7. MFRS3
   mfrbi2 => h2o + mfrbi3  (cytoplasm)

8. MFRS4
   mfrbi3 => mfrbi4  (cytoplasm)

9. MFRS5
   mfrbi4 => 24sf + h2o  (cytoplasm)

10. MFRS6
   24sf + atp + h + nadh => 2frald + adp + nad + pi  (cytoplasm)

11. MFRS7
   2frald + glu-L => 2mafr + akg  (cytoplasm)

12. MFRS8
   2mafr + tym => aepmamfr + pi  (cytoplasm)

13. MFRS9
   aepmamfr + glu-L => 4gaepmamfr + h2o  (cytoplasm)

14. MFRS10
   4gaepmamfr + glu-L => 4ggaepmamfr + h2o  (cytoplasm)

15. MFRS11
   4ggaepmamfr + glu-L => 4gggaepmamfr + h2o  (cytoplasm)

16. MFRBS
   4gggaepmamfr + glu-L => h2o + mfr(b)  (cytoplasm)

17. FMFD b
   co2 + 2 fdred + h + mfr(b) <=> 2 fdox + formmfr(b) + h2o  (cytoplasm)
   Genes: (MA0304 and MA0305 and MA0306 and MA0307 and MA0308 and MA0309) or (MA4174 and MA4175 and MA4176 and MA4177 and (MA4178 or MA1241)) or (MA0835 and MA0834 and MA0833 and MA0832) or (MA2877 and MA2878 and MA2879 and MA2880 and MA2881 and MA2882) or (MA0671 and MA0381 and MA0382)

18. BSPRR
   btnp + 2 fdox + 2 fe2 + 2 h2s => btnp-s2 + 2 fdred + 4 h  (cytoplasm)

19. Biotin synthase
   btnp-s2 + dtbt + 2 fdox => btn + btnp + 2 fdred + 2 fe2 + h2s  (cytoplasm)

20. Biotin acetyl CoA carboxylase ligase, EC 6.2.1.11, 6.3.4.10, 6.3.4.11
   atp + btn + h => btamp + ppi  (cytoplasm)
   Genes: MA0676

21. 5HBCR
   5hbc + atp + fdred + h2o => 5hbc_red + adp + fdox + h + pi  (cytoplasm)
   Genes: MA0150 or MA0849 or MA4360

22. 5HBCOX
   2 5hbc_red + 2 h => 2 5hbc + h2  (cytoplasm)

23. DMAMT, EC 2.1.1.247, 2.1.1.249
   5hbc_red + dma + h => m5hbc + mma  (cytoplasm)
   Genes: MA0146 and (MA0532 or MA0933 or MA2425) and (MA0527 or MA0934 or MA2424) and (MA0150 or MA0849 or MA4360)

24. CM5HBCMT
   com + m5hbc => 5hbc_red + h + mcom  (cytoplasm)

25. MCMMT, EC 2.1.1.246, 2.1.1.90
   5hbc_red + h + meoh => h2o + m5hbc  (cytoplasm)
   Genes: (MA0455 or MA1616 or MA4392) and (MA0456 or MA1617 or MA4391) and MA4379 and (MA0150 or MA0849 or MA4360)

26. MSS
   h2s + m5hbc => 5hbc_red + ch4s + h  (cytoplasm)

27. MMAMT, EC 2.1.1.247, 2.1.1.248
   5hbc_red + h + mma => m5hbc + nh4  (cytoplasm)
   Genes: (MA0144 or MA2972) and (MA0145 or MA2971) and MA0146 and (MA0150 or MA0849 or MA4360)

28. MTCMMT
   5hbc_red + dms + h <=> ch4s + m5hbc  (cytoplasm)
   Genes: (MA0859 or MA4384 or MA4558) and (MA0150 or MA0849 or MA4360)

29. MTR_BYPASS
   5hbc_red + h + mh4spt => h4spt + m5hbc  (cytoplasm)

30. CODHr
   accoa + 2 fdox + h2o + h4spt => co2 + coa + 2 fdred + 2 h + mh4spt  (cytoplasm)
   Genes: (MA1016 or MA3860 or MA4399) and (MA1015 or MA3861) and (MA1014 or MA3862) and (MA1013 or MA3863) and (MA1012 or MA3864) and (MA1011 or MA3865) Closed in the default model.

31. HDR-2
   f420-2 + 4 fdred + 5 h + hsfd => cob + com + f420-2h2 + 4 fdox  (cytoplasm)
   Genes: (MA2868 or MA3128) and (MA3126 or MA4237) and (MA3127 or MA4236) and MA2867

32. MCR
   cob + mcom => ch4 + hsfd  (cytoplasm)
   Genes: MA4546 and MA4547 and MA4548 and MA4549 and MA4550

33. trace_met
   0.0009 accoa + 0.044 adocblhbi + 0.00929 amp + 6e-05 coa + 0.00464 cob + 0.191 com + 5e-05 f390a + 5e-05 f390g + 0.00037 f420-2 + 0.00028 f420-3 + 0.00371 f420-4 + 0.00279 f420-5 + 9e-05 f420-6 + 1e-05 f420-7 + 0.019 f430 + 0.219 h4spt + 0.044 hspmd + 0.191 mfr(b) + 0.0204 nad + 0.00093 nadh + 0.00093 nadp + 0.00371 nadph + 0.243 ptrc + 3e-05 succoa + 0.00093 thf => trace_met  (cytoplasm)

34. overall
   65 atp + 0.01 carb_met + 0.04 dna_met + 65 h2o + 0.05 lipid_met + 0.63 protein_met + 0.24 rna_met + 0.04 trace_met => 65 adp + biomass_met + 65 h + 65 pi  (cytoplasm)

35. ALCD22 L f420
   f420-2 + h + lald-L <=> f420-2h2 + mthgxl  (cytoplasm)

36. ALR2 f420
   f420-2h2 + mthgxl <=> acetol + f420-2 + h  (cytoplasm)
   Genes: MA0422 or MA2291 or MA2292 or MA2756

37. CF3Sa, EC 2.7.7.
   atp + f420-2 + h => f390a + ppi  (cytoplasm)
   Genes: MA4074

38. CF3Ha
   f390a + h2o => amp + f420-2 + 2 h  (cytoplasm)

39. CF3Sg, EC 2.7.7.
   f420-2 + gtp => f390g + ppi  (cytoplasm)
   Genes: MA4074

40. CF3Hg
   f390g + h2o => f420-2 + gmp + h  (cytoplasm)

41. DHORD7
   dhor-S + f420-2 + h <=> f420-2h2 + orot  (cytoplasm)
   Genes: MA0583 and MA0584

42. F4H2O
   2 f420-2h2 + o2 => 2 f420-2 + 2 h2o + 2 h  (cytoplasm)
   Genes: MA3381

43. F4MTSPD
   f420-2h2 + menylh4spt <=> f420-2 + 2 h + mleneh4spt  (cytoplasm)
   Genes: MA4430

44. F4MTSPR
   f420-2h2 + mleneh4spt <=> f420-2 + h + mh4spt  (cytoplasm)
   Genes: MA3733

45. GF4GL 2
   f420-2 + glu-L + gtp => f420-3 + gdp + h + pi  (cytoplasm)
   Genes: MA0135 or MA3512

46. GF4GL 3
   f420-3 + glu-L + gtp => f420-4 + gdp + h + pi  (cytoplasm)
   Genes: MA0135 or MA3512

47. GF4GL 4
   f420-4 + glu-L + gtp => f420-5 + gdp + h + pi  (cytoplasm)
   Genes: MA0135 or MA3512

48. GF4GL 5
   f420-5 + glu-L + gtp => f420-6 + gdp + h + pi  (cytoplasm)
   Genes: MA0135 or MA3512

49. GF4GL 6
   f420-6 + glu-L + gtp => f420-7 + gdp + h + pi  (cytoplasm)
   Genes: MA0135 or MA3512

50. IPDDI3x
   f420-2 + 2 h + ipdp + nadh => dmpp + f420-2h2 + nad  (cytoplasm)
   Genes: MA0604

51. Dimethylallyltranstransferase, EC 2.5.1.1
   dmpp + ipdp => grdp + ppi  (cytoplasm)
   Genes: MA0606

52. Geranyltranstransferase, EC 2.5.1.10
   grdp + ipdp => frdp + ppi  (cytoplasm)
   Genes: MA0606 or MA1831 or MA3723 or MA4150 or MA4402

53. Farnesyltranstransferase, EC 2.5.1.29
   frdp + ipdp => ggdp + ppi  (cytoplasm)
   Genes: MA1831 or MA3723 or MA4150 or MA4402

54. DGGGPS
   ggdp + gggp => dgggp + ppi  (cytoplasm)
   Genes: MA0961

55. CDGGGS
   ctp + dgggp + h => cdgggp + ppi  (cytoplasm)
   Genes: MA2010

56. CDGGGPP3
   cdgggp + glyc1p => cmp + dggpgp + h  (cytoplasm)
   Genes: MA0264 or MA0525

57. DGGPGP
   dggpgp + h2o => dggpg + pi  (cytoplasm)
   Genes: MA1569

58. ATGH
   dggpg + 8 h + 8 nadph => dpgpg + 8 nadp  (cytoplasm)
   Genes: MA0691 or MA0692 or MA1484

59. lipid_met
   0.057 3hdpgpe + 0.214 3hdpgpg + 0.287 3hdpgpi + 0.244 3hdpgps + 0.005 dpgpe + 0.005 dpgpg + 0.027 dpgpi + 0.011 dpgps + 0.148 gdpgpi => lipid_met  (cytoplasm)

60. CDGGGSAT
   cdgggp + ser-L => cmp + dgggps + h  (cytoplasm)
   Genes: MA0116

61. ATSH
   dgggps + 8 h + 8 nadph => dpgps + 8 nadp  (cytoplasm)
   Genes: MA0691 or MA0692 or MA1484

62. ASD
   dpgps + h => co2 + dpgpe  (cytoplasm)
   Genes: MA0115

63. CDGGIPT
   cdgggp + inost => cmp + dggpi + h  (cytoplasm)
   Genes: MA0525

64. ATIH
   dggpi + 8 h + 8 nadph => dpgpi + 8 nadp  (cytoplasm)
   Genes: MA0691 or MA0692 or MA1484

65. AGAIAGT
   dpgpi + uacgam => agdpgpi + h + udp  (cytoplasm)
   Genes: MA0798

66. AGAID
   agdpgpi + h2o => ac + gdpgpi  (cytoplasm)
   Genes: MA0990

67. Acetate kinase, EC 2.7.2.1, 2.7.2.15
   ac + atp <=> actp + adp  (cytoplasm)
   Genes: MA3606

68. Acylphosphatase (2), EC 3.6.1.7
   actp + h2o => ac + h + pi  (cytoplasm)
   Genes: MA3367

69. CYSSr
   acser + h2s <=> ac + cys-L + h  (cytoplasm)
   Genes: MA2720

70. 7MHS
   7ohp + cys-L + h + nadh => 7mhp + nad + ser-L  (cytoplasm)

71. 7MHTS
   7mhp + atp + thr-L => 7mht + adp + h + pi  (cytoplasm)

72. COBS, EC 2.7.1.-
   7mht + atp => adp + cob + h  (cytoplasm)
   Genes: MA0339

73. CDGGGSAT2
   3hcdgggp + ser-L => 3hdgggps + cmp + h  (cytoplasm)
   Genes: MA0116

74. HATSH
   3hdgggps + 7 h + 7 nadph => 3hdpgps + 7 nadp  (cytoplasm)
   Genes: MA0691 or MA0692 or MA1484

75. HASD
   3hdpgps + h => 3hdpgpe + co2  (cytoplasm)
   Genes: MA0115

76. GHMT2
   gly + h2o + mlthf <=> ser-L + thf  (cytoplasm)
   Genes: MA3520

77. Serine O-acetyltransferase, EC 2.3.1.30
   accoa + ser-L <=> acser + coa  (cytoplasm)
   Genes: MA2721 or MA3442

78. O3-Acetyl-L-serine acetate-lyase (adding hydrogen sulfide)
   acser + trdrd + tsul => ac + cys-L + h + so3 + trdox  (cytoplasm)
   Genes: MA2715 or MA2720

79. Cysteine Desulfhydrase, EC 4.4.1.1, 4.4.1.28, 4.4.1.8
   cys-L + h2o => h2s + nh4 + pyr  (cytoplasm)
   Genes: MA2532

80. O acetylhomoserine  thiol  lyase, EC 2.5.1.49
   achms + h2s => ac + h + hcys-L  (cytoplasm)
   Genes: MA2715

81. AHC
   ahcys + h2o <=> adn + hcys-L  (cytoplasm)
   Genes: MA1275

82. Adenosine kinase, EC 2.7.1.20, 2.7.1.74
   adn + atp => adp + amp + h  (cytoplasm)
   Genes: MA1373

83. Methionine synthase, EC 2.1.1.13
   5mthf + hcys-L => met-L + thf  (cytoplasm)
   Genes: MA0053 or MA0054 or MA3549

84. Methionine adenosyltransferase, EC 2.5.1.6
   atp + h2o + met-L => amet + pi + ppi  (cytoplasm)
   Genes: MA0216 or MA0962

85. Trans-aconitate methyltransferase, EC 2.1.1.144
   acon-T + amet => aconm + ahcys  (cytoplasm)
   Genes: MA1801

86. 5-methyltetrahydropteroyltriglutamate methyltransferase
   ahcys + h + mhpglu => amet + hpglu  (cytoplasm)
   Genes: MA0053 or MA0054 or MA3549

87. Adenosylmethionine-8-amino-7-oxononanoate transaminase, EC 2.6.1.62
   8aonn + amet <=> amob + dann  (cytoplasm)

88. DBTSr
   atp + co2 + dann => adp + dtbt + 3 h + pi  (cytoplasm)

89. Precorrin-2 C20-methyltransferase, EC 2.1.1.151
   amet + copre2 => ahcys + copre3 + h  (cytoplasm)
   Genes: MA4262

90. Uroporphyrinogen methyltransferase, EC 2.1.1.107
   2 amet + uppg3 <=> 2 ahcys + dscl + h  (cytoplasm)
   Genes: MA3033

91. F430S1
   2 atp + dscl + 2 gln-L + 2 h2o + ni2 => 2 adp + f430p1 + 2 glu-L + 4 h + 2 pi  (cytoplasm)
   Genes: MA0877 or MA0882

92. F430S2
   f430p1 + h + nadh => f430p2 + nad  (cytoplasm)

93. F430S3
   f430p2 + h + nadh => f430p3 + nad  (cytoplasm)

94. F430S4
   f430p3 => sf430a  (cytoplasm)

95. F430S5
   h + sf430a => f430 + h2o  (cytoplasm)

96. 4-aminobutyrate transaminase, EC 2.6.1.19
   4abut + akg <=> glu-L + sucsal  (cytoplasm)
   Genes: MA2859

97. N-acetylglutamate synthase, EC 2.3.1.1
   accoa + glu-L => acglu + coa + h  (cytoplasm)
   Genes: MA3564 or MA4339

98. Acetylglutamate kinase, EC 2.7.2.8
   acglu + atp <=> acg5p + adp  (cytoplasm)
   Genes: MA4515

99. N-acetyl-g-glutamyl-phosphate reductase, EC 1.2.1.38
   acg5p + h + nadph <=> acg5sa + nadp + pi  (cytoplasm)
   Genes: MA3566

100. Acetylornithine transaminase, EC 2.6.1.11
   acg5sa + glu-L <=> acorn + akg  (cytoplasm)
   Genes: MA0119

101. Ornithine transacetylase, EC 2.3.1.35
   acorn + glu-L <=> acglu + orn  (cytoplasm)
   Genes: MA3564

102. Ornithine carbamoyltransferase, EC 2.1.3.3
   cbp + orn <=> citr-L + h + pi  (cytoplasm)
   Genes: MA3310

103. Arginine deiminase, EC 3.5.3.6
   arg-L + h2o <=> citr-L + nh4  (cytoplasm)
   Genes: MA0792

104. Argininosuccinate synthase, EC 6.3.4.5
   asp-L + atp + citr-L => amp + argsuc + h + ppi  (cytoplasm)
   Genes: MA2142

105. Argininosuccinate lyase, EC 4.3.2.1
   argsuc <=> arg-L + fum  (cytoplasm)
   Genes: MA1318

106. Arginine decarboxylase, EC 4.1.1.19
   arg-L + h => agm + co2  (cytoplasm)
   Genes: MA3012 or MA3496

107. Agmatinase, EC 3.5.3.11
   agm + h2o <=> ptrc + urea  (cytoplasm)
   Genes: MA3986

108. HSPMS, EC 2.5.1.44
   2 ptrc => hspmd + nh4  (cytoplasm)
   Genes: MA1636

109. Arginyl-tRNA synthetase, EC 6.1.1.19
   arg-L + atp + trnaarg => amp + argtrna + ppi  (cytoplasm)
   Genes: MA0043

110. protein_met
   0.62 ala-L + 0.4 arg-L + 0.4 asn-L + 0.48 asp-L + 0.11 cys-L + 0.23 gln-L + 0.71 glu-L + 0.65 gly + 0.15 his-L + 0.66 ile-L + 0.85 leu-L + 0.59 lys-L + 0.21 met-L + 0.4 phe-L + 0.36 pro-L + 0.62 ser-L + 0.49 thr-L + 0.09 trp-L + 0.33 tyr-L + 0.62 val-L => protein_met  (cytoplasm)

111. ADSL1
   dcamp <=> amp + fum  (cytoplasm)
   Genes: MA3971

112. ADSL2
   25aics <=> aicar + fum  (cytoplasm)
   Genes: MA3971

113. Phosphoribosylaminoimidazolecarboxamide formyltransferase, EC 2.1.2.3
   10fthf + aicar <=> fprica + thf  (cytoplasm)
   Genes: MA4012

114. IMP cyclohydrolase, EC 2.1.2.3, 3.5.4.10
   h2o + imp <=> fprica  (cytoplasm)
   Genes: MA4012

115. Dihydrofolate reductase, EC 1.5.1.3
   dhf + h + nadph <=> nadp + thf  (cytoplasm)

116. ATPFORTRX
   aicar + atp + for => adp + fprica + pi  (cytoplasm)
   Genes: MA0206 or MA3689

117. Fumarase, EC 4.2.1.2
   mal-L <=> fum + h2o  (cytoplasm)
   Genes: MA1001 or (MA2497 and MA2498)

118. Ornithine cyclodeaminase, EC 4.3.1.12
   orn => nh4 + pro-L  (cytoplasm)
   Genes: MA3252

119. Pyrroline-5-carboxylate reductase(nadh), EC 1.5.1.2, 1.5.99.8
   nad + pro-L <=> 1pyr5c + 2 h + nadh  (cytoplasm)
   Genes: MA0152 or MA4102

120. P5CRy
   nadp + pro-L <=> 1pyr5c + 2 h + nadph  (cytoplasm)
   Genes: MA0152 or MA4102

121. PYRS-1
   1pyr5c + amet => 1pyr4m5c + ahcys + h  (cytoplasm)
   Genes: MA0154

122. PYRS-2
   1pyr4m5c + atp + lys-L => adp + h + pi + pyr-L  (cytoplasm)
   Genes: MA0153

123. PYRTRS
   atp + pyr-L + trnaala => amp + ppi + pyrtrna  (cytoplasm)
   Genes: MA0155

124. Prolyl-tRNA synthetase, EC 6.1.1.15
   atp + pro-L + trnapro => amp + ppi + protrna  (cytoplasm)
   Genes: MA3886

125. Ornithine Decarboxylase, EC 4.1.1.17
   h + orn => co2 + ptrc  (cytoplasm)
   Genes: MA2728

126. (S)-alpha-hydroxyglutarate dehydrogenase, EC 1.1.1.272, 1.1.1.399, 1.1.1.
   S2hglut + nad <=> akg + h + nadh  (cytoplasm)

127. AKGCAL, EC 4.1.3
   accoa + akg => coa + h + hacon-T  (cytoplasm)
   Genes: MA3342

128. THACH
   h2o + hacon-T <=> Shcit  (cytoplasm)

129. SHCD
   Shcit <=> h2o + hacon-C  (cytoplasm)
   Genes: MA3085 and MA3751

130. CHACH
   h2o + hacon-C <=> ihcit-T  (cytoplasm)
   Genes: MA3085 and MA3751

131. TIHCD
   ihcit-T + nad => co2 + nadh + ohexa  (cytoplasm)
   Genes: MA3748

132. AKACAL
   accoa + h2o + ohexa => Rh2cit + coa + h  (cytoplasm)
   Genes: MA3342

133. RH2CD, EC 4.2.1.114
   Rh2cit <=> h2acon-C + h2o  (cytoplasm)
   Genes: MA3085 and MA3751

134. CH2ACH, EC 4.2.1.114
   h2acon-C + h2o <=> tih2cit  (cytoplasm)
   Genes: MA3085 and MA3751

135. TIH2CD
   nad + tih2cit => co2 + nadh + ohepa  (cytoplasm)
   Genes: MA3748

136. AKPCAL
   accoa + h2o + ohepa => Rh3cit + coa + h  (cytoplasm)
   Genes: MA3342

137. RH3CD, EC 4.2.1.114
   Rh3cit <=> h2o + h3acon-C  (cytoplasm)
   Genes: MA3085 and MA3751

138. CH3ACH, EC 4.2.1.114
   h2o + h3acon-C <=> tih3cit  (cytoplasm)
   Genes: MA3085 and MA3751

139. TIH3CD
   nad + tih3cit => 2ood + co2 + nadh  (cytoplasm)
   Genes: MA3748

140. AKSCAL
   2ood + accoa + h2o => glyc-R + pmcoa  (cytoplasm)

141. 8-amino-7-oxononanoate synthase, EC 2.3.1.47
   ala-L + h + pmcoa <=> 8aonn + co2 + coa  (cytoplasm)

142. AKSDC
   2ood + h => 7ohp + co2  (cytoplasm)

143. L-alanine transaminase, EC 2.6.1.2
   akg + ala-L <=> glu-L + pyr  (cytoplasm)
   Genes: MA0636

144. APAT2
   akg + ala-B <=> glu-L + msa  (cytoplasm)
   Genes: MA2859

145. Aspartate transaminase, EC 2.6.1.1
   akg + asp-L <=> glu-L + oaa  (cytoplasm)
   Genes: MA0636 or MA1385 or MA1819

146. Cysteine transaminase, EC 2.6.1.1, 2.6.1.3
   akg + cys-L <=> glu-L + mercppyr  (cytoplasm)
   Genes: MA0636 or MA1385 or MA1819

147. DAPNH4T
   glu-L + h2o + thdp => 26dap-LL + akg  (cytoplasm)
   Genes: MA1712

148. Diaminopimelate epimerase, EC 5.1.1.7
   26dap-LL <=> 26dap-M  (cytoplasm)

149. Diaminopimelate decarboxylase, EC 4.1.1.20
   26dap-M + h => co2 + lys-L  (cytoplasm)
   Genes: MA0726

150. Lysine 2,3-aminomutase, EC 5.4.3.2
   lys-L <=> 36dahx  (cytoplasm)
   Genes: MA3979

151. BLAT
   36dahx + accoa => coa + h + nabl  (cytoplasm)
   Genes: MA3978

152. Lysyl-tRNA synthetase, EC 6.1.1.6
   atp + lys-L + trnalys => amp + lystrna + ppi  (cytoplasm)
   Genes: MA0534 or MA0760

153. Glutamate dehydrogenase  NAD, EC 1.4.1.2, 1.4.1.3, 1.4.1.4
   akg + h + nadh + nh4 => glu-L + h2o + nad  (cytoplasm)
   Genes: MA3169

154. Dihydrofolate synthase, EC 6.3.2.12, 6.3.2.17
   atp + dhpt + glu-L => adp + dhf + h + pi  (cytoplasm)

155. GF4GL 0, EC 6.3.2.31
   f420-0 + glu-L + gtp => f420-1 + gdp + h + pi  (cytoplasm)
   Genes: MA0135 or MA3512

156. GF4GL 1, EC 6.3.2.34
   f420-1 + glu-L + gtp => f420-2 + gdp + h + pi  (cytoplasm)
   Genes: MA0135 or MA3512

157. IPDDI3y
   f420-2 + 2 h + ipdp + nadph => dmpp + f420-2h2 + nadp  (cytoplasm)
   Genes: MA0604

158. GLUS F420
   akg + f420-2h2 + gln-L => f420-2 + 2 glu-L + h  (cytoplasm)
   Genes: MA3787 or MA4216 or MA4217 or MA4218

159. SULR2
   3 f420-2 + 3 h2o + h2s + h <=> 3 f420-2h2 + so3  (cytoplasm)
   Genes: MA3439 or MA4520

160. H2MPTR
   f420-2h2 + h2mpt => f420-2 + h4mpt + h  (cytoplasm)

161. H4MPTGL atp, EC 6.3.2.33
   atp + glu-L + h4mpt => adp + h4spt + h + pi  (cytoplasm)
   Genes: MA3268

162. FAE
   fald + h4spt => h2o + mleneh4spt  (cytoplasm)
   Genes: MA3006

163. FMFTSPFT b
   formmfr(b) + h4spt + h <=> formh4spt + mfr(b)  (cytoplasm)
   Genes: MA0010

164. MTSPC
   formh4spt + h <=> h2o + menylh4spt  (cytoplasm)
   Genes: MA1710

165. H4MPTGL gtp
   glu-L + gtp + h4mpt => gdp + h4spt + h + pi  (cytoplasm)
   Genes: MA3268

166. H4MPTS9
   dhrfap + f420-2h2 => dhadrp + f420-2 + h  (cytoplasm)

167. H4MPTS10
   dhadrp + h2o => dhadr + pi  (cytoplasm)

168. H4MPTS11
   dhadr + prpp => dhadrpr + ppi  (cytoplasm)

169. H4MPTS12
   atp + dhadrpr => adp + dhadrdpr  (cytoplasm)

170. H4MPTS13
   atp + dhadrdpr => adp + dhadrtpr  (cytoplasm)

171. H4MPTS14
   S2hglut + dhadrtpr => dmh2mpt + ppi  (cytoplasm)

172. H4MPTS15
   amet + dmh2mpt => ahcys + h + mmh2mpt  (cytoplasm)

173. H4MPTS16
   amet + mmh2mpt => ahcys + h2mpt + h  (cytoplasm)

174. LCYSTS
   h + pser-L + so3 => Lcyst + pi  (cytoplasm)
   Genes: MA3297

175. L-Cysteate:2-oxoglutarate aminotransferase, EC 2.6.1.1
   Lcyst + akg <=> 3spyr + glu-L  (cytoplasm)
   Genes: MA0636 or MA1385 or MA1819

176. SPDC, EC 4.1.1.79
   3spyr + h => 2saa + co2  (cytoplasm)
   Genes: MA3298

177. SMTZS
   2saa + cys-L => 2tcc + h2o  (cytoplasm)

178. SECS
   2tcc + h + nadh => nad + sec  (cytoplasm)

179. COMS
   h2o + sec => com + nh4 + pyr  (cytoplasm)

180. Acetolactate synthase, EC 2.2.1.6
   h + 2 pyr => alac-S + co2  (cytoplasm)
   Genes: (MA1354 or MA1958 or MA3792) and (MA3791 or MA3854)

181. Acetolactate decarboxylase, EC 4.1.1.5
   alac-S + h => actn-R + co2  (cytoplasm)
   Genes: MA3744

182. Ketol-acid reductoisomerase (2,3-dihydroxy-3-methylbutanoate), EC 1.1.1.383, 1.1.1.86
   23dhmb + nadp <=> alac-S + h + nadph  (cytoplasm)
   Genes: MA3790

183. ALACCBX
   he2thpp + pyr => alac-S + thmpp  (cytoplasm)
   Genes: MA1354 and MA1958

184. 2OBUTHE2THPPTRX
   2obut + he2thpp <=> 2ahbut + thmpp  (cytoplasm)
   Genes: MA1354 and MA1958

185. Ketol-acid reductoisomerase (2-Acetolactate), EC 1.1.1.86
   2ahbut + h + nadph <=> 23dhmp + nadp  (cytoplasm)
   Genes: MA3790

186. Dihydroxy-acid dehydratase (2,3-dihydroxy-3-methylpentanoate), EC 4.2.1.9
   23dhmp => 3mop + h2o  (cytoplasm)
   Genes: MA1802 or MA3373

187. Isoleucine transaminase, EC 2.6.1.42
   akg + ile-L <=> 3mop + glu-L  (cytoplasm)
   Genes: MA4349

188. Glutamine-fructose-6-phosphate transaminase, EC 2.6.1.16
   f6p + gln-L <=> gam6p + glu-L  (cytoplasm)
   Genes: MA3023

189. Phosphoglucosamine mutase, EC 5.4.2.10
   gam6p <=> gam1p  (cytoplasm)
   Genes: MA3024

190. Glucosamine-1-phosphate N-acetyltransferase, EC 2.3.1.157, 2.3.1.4
   accoa + gam1p => acgam1p + coa + h  (cytoplasm)
   Genes: MA3025

191. UDP-N-acetylglucosamine diphosphorylase, EC 2.7.7.23
   acgam1p + h + utp => ppi + uacgam  (cytoplasm)
   Genes: MA3025

192. PGAMS
   uacgam => h + polyacgal + udp  (cytoplasm)

193. carb_met
   0.06 galactan + 1.27 glycogen + 2.49 polyacgal + 1.6 polyglcur => carb_met  (cytoplasm)

194. UDP-N-acetyl-D-glucosamine 2-epimerase (Hydrolysis), EC 3.2.1.183, 5.1.3.14, 5.1.3.7
   h2o + uacgam => acmana + h + udp  (cytoplasm)

195. UDP N acetylglucosamine 4 epimerase, EC 5.1.3.2, 5.1.3.7
   uacgam <=> udpacgal  (cytoplasm)
   Genes: MA1185 or MA4460 or MA4464

196. Glutamine synthetase, EC 6.3.1.2
   atp + glu-L + nh4 => adp + gln-L + h + pi  (cytoplasm)
   Genes: MA4216

197. Adenosylcobyric acid synthase (glutamine-hydrolysing), EC 6.3.5.10
   adcobdam + 4 atp + 4 gln-L + 4 h2o => adcobhex + 4 adp + 4 glu-L + 4 h + 4 pi  (cytoplasm)
   Genes: MA3250

198. Adenosylcobinamide-phosphate synthase, EC 6.3.1.10
   adcobhex + appl + atp => adocbi + adp + h + pi  (cytoplasm)
   Genes: MA0941

199. MNXR85327, EC 3.5.1.90
   adocbi + h2o => adcobhex + appl  (cytoplasm)
   Genes: MA1623

200. Adenosylcobinamide-phosphate synthase, EC 6.3.1.10
   adcobhex + applp + atp => adocbip + adp + h + pi  (cytoplasm)
   Genes: MA0941

201. Adenosyl cobinamide phosphate guanyltransferase, EC 2.7.7.62
   adocbip + gtp + h => agdpcbi + ppi  (cytoplasm)
   Genes: MA0938

202. ADOCBLS2
   agdpcbi + r5hbzi => adocblhbi + gmp + h  (cytoplasm)
   Genes: MA0939

203. ADCBHBIR
   adocblhbi + h2o => 5hbc_red + adn + h  (cytoplasm)

204. TMAMT, EC 2.1.1.247, 2.1.1.250
   5hbc_red + h + tma => dma + m5hbc  (cytoplasm)
   Genes: (MA0150 or MA0849 or MA4360) and (MA0528 or MA0932) and (MA0529 or MA0931) and (MA4379 or MA0146)

205. Guanylate kinase (GMP:ATP), EC 2.7.4.8
   atp + gmp <=> adp + gdp  (cytoplasm)

206. GMP synthase, EC 6.3.5.2
   atp + nh4 + xmp <=> amp + gmp + 2 h + ppi  (cytoplasm)
   Genes: MA4511 and MA4590

207. Guanine phosphoribosyltransferase, EC 2.4.2.22, 2.4.2.7, 2.4.2.8
   gmp + ppi <=> gua + prpp  (cytoplasm)
   Genes: MA0717

208. Guanine deaminase, EC 3.5.4.3
   gua + h2o + h => nh4 + xan  (cytoplasm)
   Genes: MA3407

209. Xanthine phosphoribosyltransferase, EC 2.4.2.22, 2.4.2.8
   prpp + xan => ppi + xmp  (cytoplasm)
   Genes: MA4581

210. GMP synthase, EC 6.3.5.2
   atp + gln-L + h2o + xmp => amp + glu-L + gmp + 2 h + ppi  (cytoplasm)
   Genes: MA4511 and MA4590

211. Glutamate 5-kinase, EC 2.7.2.11
   atp + glu-L <=> adp + glu5p  (cytoplasm)
   Genes: MA4101

212. Glutamate 5 semialdehyde dehydrogenase, EC 1.2.1.41
   glu5p + h + nadh => glu5sa + nad + pi  (cytoplasm)
   Genes: MA4100

213. G5SADr
   glu5sa => 1pyr5c + h2o + h  (cytoplasm)

214. Glutamate Decarboxylase, EC 4.1.1.15
   glu-L + h => 4abut + co2  (cytoplasm)
   Genes: MA1949

215. HCARNHYD
   4abut + h + his-L => h2o + hcarn  (cytoplasm)
   Genes: MA2653

216. Glutamyl-tRNA synthetase, EC 6.1.1, 6.1.1.17, 6.1.1.24
   atp + glu-L + trnaglu => amp + glutrna + ppi  (cytoplasm)
   Genes: MA0587

217. Glutamyl-tRNA reductase, EC 1.2.1.70
   glutrna + 2 h + nadph => glu1sa + nadp + trnaglu  (cytoplasm)
   Genes: MA0577

218. G1SATi
   glu1sa <=> 5aop + h  (cytoplasm)
   Genes: MA0581

219. Porphobilinogen synthase, EC 4.2.1.24
   2 5aop => 2 h2o + h + ppbng  (cytoplasm)
   Genes: MA0578

220. Hydroxymethylbilane synthase, EC 2.5.1.61, 4.3.1.8
   h2o + 4 ppbng => hmbil + 4 nh4  (cytoplasm)
   Genes: MA0582

221. Uroporphyrinogen-III synthase, EC 4.2.1.75
   hmbil <=> h2o + uppg3  (cytoplasm)
   Genes: MA3034

222. GLUTRS Gln, EC 6.1.1.24
   atp + glu-L + trnagln => amp + glutrna(gln) + ppi  (cytoplasm)
   Genes: MA0587

223. Glutamyl-tRNA(Gln) amidotransferase, EC 6.3.5.7
   atp + gln-L + glutrna(gln) + h2o => adp + glntrna + glu-L + h + pi  (cytoplasm)
   Genes: MA1317 and MA2862 and MA4522 and MA4523 and MA4524

224. Histidinol-phosphate transaminase, EC 2.6.1.9
   akg + hisp <=> glu-L + imacp  (cytoplasm)
   Genes: MA0118 or MA0942

225. Leucine transaminase, EC 2.6.1.42, 2.6.1.6, 2.6.1.67
   akg + leu-L <=> 4mop + glu-L  (cytoplasm)
   Genes: MA4349

226. 5-Oxoproline amidohydrolase (ATP-hydrolysing) (ir), EC 3.5.2.9
   5oxpro + atp + 2 h2o <=> adp + glu-L + h + pi  (cytoplasm)
   Genes: MA2300

227. Phenylalanine transaminase, EC 2.6.1.1, 2.6.1.5, 2.6.1.57
   akg + phe-L <=> glu-L + phpyr  (cytoplasm)
   Genes: MA0636 or MA1385 or MA1819

228. Phosphoserine transaminase, EC 2.6.1.52
   akg + pser-L <=> 3php + glu-L  (cytoplasm)
   Genes: MA2304

229. Phosphoglycerate dehydrogenase, EC 1.1.1.95
   3pg + nad <=> 3php + h + nadh  (cytoplasm)
   Genes: MA0592

230. Succinyldiaminopimelate transaminase, EC 2.6.1.17
   akg + sl26da <=> glu-L + sl2a6o  (cytoplasm)
   Genes: MA0119